MNXR201884: reaction in the MetaNetX namespace

Reaction: (E)-feruloyl-CoA + (2R,3S)-piscidate = cimicifugate E + CoA
Mass and charge balanced.
Compounds:
- (E)-feruloyl-CoA (MNXM1369395; chebi:87305), C31H40N7O19P3S, charge -4, SMILES COC1=CC(/C=C/C(=O)SCCNC(=O)CCNC(=O)[C@H](O)C(C)(C)COP(=O)([O-])OP(=O)([O-])OC[C@H]2O[C@@H](N3C=NC4=C3N=CN=C4N)[C@H](O)[C@@H]2OP(=O)([O-])[O-])=CC=C1O
- (2R,3S)-piscidate (MNXM1377960; chebi:192789), C11H10O7, charge -2, SMILES O=C([O-])[C@@H](O)[C@](O)(CC1=CC=C(O)C=C1)C(=O)[O-]
- cimicifugate E (MNXM1377964; chebi:192793), C21H18O10, charge -2, SMILES COC1=C(O)C=CC(/C=C/C(=O)O[C@H](C(=O)[O-])[C@](O)(CC2=CC=C(O)C=C2)C(=O)[O-])=C1
- CoA (MNXM727276; chebi:57287), C21H32N7O16P3S, charge -4, SMILES CC(C)(COP(=O)([O-])OP(=O)([O-])OC[C@H]1O[C@@H](N2C=NC3=C2N=CN=C3N)[C@H](O)[C@@H]1OP(=O)([O-])[O-])[C@@H](O)C(=O)NCCC(=O)NCCS

The same reaction in each source database:
- Rhea 73331: (2R,3S)-piscidate + (E)-feruloyl-CoA = cimicifugate E + CoA
